Automatic matches of the figure's words to Homo sapiens gene names (unchecked): RB1CC1, MTOR, AKT1, AKT2, AKT3, RPTOR

Caption: The PI3K/Akt/mTOR signaling cascade regulating autophagy. Upon activation of PI3K, Akt is phosphorylated, which promotes the activation of mTORC1. Activated mTORC1 inhibits autophagy by associating with the ULK1-Atg13-FIP200 complex, thus inhibiting autophagosome formation. Inhibition of mTOR and the subsequent increase in autophagic activity may restore homeostasis in articular cartilage chondrocytes. Further, by simultaneously targeting the PI3K/Akt/NF-κB pathway, a dual inhibition of PI3K and mTOR may be a potential approach to limit cartilage degeneration. Alternatively, upregulation of ULK1 may also impart chondroprotection by enhancement of autophagic activity. Red lines signify potential points of therapeutic intervention. Akt protein kinase B, mTOR mammalian target of rapamycin, NF nuclear factor, PI3K phosphatidylinositol 3-kinase
Paper: mTOR: A Potential Therapeutic Target in Osteoarthritis?. Bandna Pal, et al. Drugs R D. 2015 Mar;15(1):27-36. PMC4359178, F2
Pathway figure: The PI3K/Akt/mTOR signaling cascade regulating autophagy
